Putative model illustrating the interplay between RANK/NFKB-dependent and Hdac3-dependent control of mTEC development
HDAC3 is a master regulator of mTEC development. Yael Goldfarb, et al. Cell Rep. ;15(3):651-665. PMC5849426, F7

Putative model illustrating the interplay between RANK/NFκB-dependent and Hdac3-dependent control of mTEC development. Hdac3 and NFκB together are necessary for induction of the mTEC-specific transcriptional program; however, Hdac3 is also needed for the repression of the early TEC and cTEC programs, including the Notch signaling pathway. Upregulation of Hdac3 by the Notch pathway serves as a negative feedback loop likely controlling the duration and the intensity of Notch signaling in TEC progenitors.

Text mining of the figure suggests these Homo sapiens genes: POU2F3, EHF, SPIB, FEZF2, HDAC3, TEC, PAX1, EPAS1, NFIB
